Carotenoid biosynthesis in Protosiphon botryoides (Green alga)

Class: Carotenoid biosynthesis

Member: Beta-carotene 4-ketolase, gene BKT, UniProt G3F5K2, EC 1.14.99.63
  echinenone + 2 AH2 + 2 O2 => canthaxanthin + 2 A + 3 H2O [RHEA:55664] PMID:22526507
  all-trans-beta-carotene + 2 AH2 + 2 O2 => echinenone + 2 A + 3 H2O [RHEA:55660] PMID:22526507
  Function: Involved in the biosynthesis of ketocarotenoids which are powerful anti-oxidative molecules (PubMed:22526507). Catalyzes the conversion of beta-carotene to canthaxanthin via echinenone (PubMed:22526507).
  Evidence for the pathway: curator inference
